MNXR160894: Phospholipase A2 (18:2(9Z,12Z)/18:4(6Z,9Z,12Z,15Z)) (phosphatidylcholine)

Reaction: 1-18:2(9Z,12Z)-2-lysophosphatidylcholine (MNXM1091653) + (6Z,9Z,12Z,15Z)-octadecatetraenoate (MNXM5608) = Phosphatidylcholine(18:2(9Z,12Z)/18:4(6Z,9Z,12Z,15Z)) (MNXM1093785) + H2O (WATER)
Not balanced or not checked.

The same reaction in each source database:
- BiGG PLA2PC_LNA_STA_c (Phospholipase A2 (18:2(9Z,12Z)/18:4(6Z,9Z,12Z,15Z)) (phosphatidylcholine)): H+ + Stearidonic acid C18:4, n-3 + 1-18:2(9Z,12Z)-2-lysophosphatidylcholine = H2O H2O + Phosphatidylcholine(18:2(9Z,12Z)/18:4(6Z,9Z,12Z,15Z))
